Predicted human protein complexes, hu.MAP 2.0, confidence level 5 of 5 (1 is the highest)

Complex 04438: KCNK16, SEC62, CCPG1
Complex 04441: PITPNA, RBM12, HEBP1, AGFG1, ISOC1, MRI1, VCL
Complex 04444: ZC2HC1A, ARFGEF2, KLHDC8B, CYP27A1, TRMT2A, TUBAL3, DCAF13, TXNDC9, CCT6A, PDCL3, ACADM, CCT6B, TUBD1, FBXW4, PDCD5, CCT4, CCT3, PDCL, CCT2, ORC4, CCT8, CCT7, CCT5, TCP1
Complex 04455: ZBTB1, ZNF76, GRHL1, GRHL2
Complex 04457: ABITRAM, PUS10, TAOK1
Complex 04460: IQGAP2, SUCLA2
Complex 04461: GSTT2B, NMD3
Complex 04462: TMEM123, SSBP1, WDFY1
Complex 04464: SLAIN2, SLAIN1, CKAP5, TACC2
Complex 04465: S100A4, MLLT11, S100P, S100B
Complex 04466: SERPINA1, MAPKAPK5, ZNF468, FBXL5, APOA1, MAPK6, ZNF28, ZNF7
Complex 04467: ABHD5, NRAS
Complex 04468: ARHGAP32, ASB3, ERF
Complex 04472: TCP11L2, MFSD4B, TXNDC9, TUBAL3, TUBA1B, TUBA3D, TUBA3E, CHRM3, NOCT
Complex 04475: ATP1A3, RPL22
Complex 04476: LRRC34, LILRB3, LILRA6
Complex 04477: COL10A1, C1QL4
Complex 04481: ADAMTSL1, B3GLCT, CFP
Complex 04484: RABGAP1, ZNF611, NPRL3, HOXC4, TUFT1, CREM
Complex 04487: MAP2K1, KSR1
Complex 04489: CNTNAP1, LMAN2L, PTGS2
Complex 04491: ZNF555, FRMD6, CES2, APP
Complex 04492: SH3PXD2B, SH3PXD2A, ZNF764, STK19, NEBL
Complex 04495: ZFYVE19, VPS4A
Complex 04503: C1orf21, UBTD1, GJB7
Complex 04512: PPP2R2A, PABIR1, CDCA4
Complex 04515: TSGA10IP, SH3BGRL, HNRNPL, TOMM34, ZYG11B, NAA16, NAA11, NAA10, PLCB3, NAA15, NAA50, RIN2, MANF, HYPK
Complex 04516: IL27RA, FUT3, TMX4, PEMT
Complex 04517: MAB21L2, MAB21L1, PKNOX1, MEIS2, MEIS1, MEIS3, PBX3, PBX4, PBX1, PBX2, PIGL
Complex 04518: SEPSECS, CPPED1
Complex 04523: SLC25A38, MRAP2, ABCB6, TEX2
Complex 04530: LZTFL1, BBS10, BBS1, BBS9, BBS4, BBS2, TTC8, BBS7, BBS5
Complex 04533: LRWD1, ORC3, ORC6, ORC4, ORC2, ORC5
Complex 04534: ANKRD29, CLEC4A, PABIR2, RNASE7, DPPA4, G3BP1, ADD1, ADD3, ADD2
Complex 04540: SCARB2, RHCG
Complex 04541: TBC1D10A, C1orf198, PHLDB1, PTPN23, OGFOD1, FBXO38, PTGR3, GOLM1, AARS2, EPPK1, LCMT2, KLF13, ETHE1, FGL1, MAF1, SLTM, TSR3, LSG1
Complex 04545: ABITRAM, STK25, PUS10, TAOK1, LHX9, ZHX1, ZHX2
Complex 04551: EPHA8, EFNA5
Complex 04552: FAM117B, IMMP1L, TNKS2, GMDS, TNKS, AACS
Complex 04553: SORBS2, CD109, FLNB